Organism: Homo sapiens
Category: Drug Action

Compounds and other labels in the diagram
Mitoxantrone

Pathway: Mitoxantrone Drug Metabolism Action Pathway (PW145291)